Regulon: L10_leader regulon
Species: Clostridium novyi NT
Database: RegPrecise 3
Biological process: Ribosome biogenesis
Regulator family: RF00557
Regulog: L10_leader - Clostridiaceae
Regulator type: RNA regulatory element
Size: 2 genes in 1 operons
Method: comparative genomics reconstruction; positions are relative to the first gene's start codon

Regulated operons:
Operon rplJ-rplL
  Element: TTAAATAAGATAATA... at -149 (score 77.2)
  rplJ (NT01CX_1105): LSU ribosomal protein L10p (P0)
  rplL (NT01CX_1106): LSU ribosomal protein L7/L12 (P1/P2)
